Pathway figure: CTNNB1 in cell adhesion and WNT/CTNNB1 signalling
Paper: Walking the tight wire between cell adhesion and WNT signalling: a balancing act for β-catenin. Tanne van der Wal, et al. Open Biol. 2020 Dec;10(12):200267. PMC7776579, F1

Caption: Schematic of CTNNB1 in cell adhesion and WNT/CTNNB1 signalling. Most schematic depictions of WNT/CTNNB1 signalling do not display the large CTNNB1 fraction at cell–cell junctions, and vice versa. This figure visualizes both the structural role of CTNNB1 in cell adhesion and the transcriptional role of CTNNB1 in WNT/CTNNB1 signalling. AJs can have different conformations, including a stable and remodelling state. AJs are formed by cadherins that bind their counterparts on adjacent cells via their extracellular domains and are attached to the cytoskeleton through their intracellular tails via CTNNB1 and CTNNA1. In remodelling AJs, the actin/myosin bundles run perpendicular to the membrane, and VCL is present. In stable AJs, actin/myosin bundles run parallel to the membrane. CTNNB1 is also a critical component of the WNT/CTNNB1 pathway. In the presence of WNT signals, it activates the transcription of WNT target genes in the nucleus together with TCF as part of the enhanceosome. In the absence of WNT, CTNNB1 is sequestered in the cytoplasm by the destruction complex, consisting of APC, AXIN, CK1 and GSK3, where it gets phosphorylated and subsequently degraded by the proteasome.
